MNXR182420: RXN-12968.c.plantexp.NAD_NADH

Reaction: NADH + 3-oxo-(8Z,11Z,14Z)-eicosatrienoyl-CoA + H(+) = NAD(+) + (3R)-hydroxy-(8Z,11Z,14Z)-eicosatrienoyl-CoA
Mass and charge balanced.
Compounds:
- NADH (MNXM10; chebi:57945), C21H27N7O14P2, charge -2, SMILES NC(=O)C1=CN([C@@H]2O[C@H](COP(=O)([O-])OP(=O)([O-])OC[C@H]3O[C@@H](N4C=NC5=C4N=CN=C5N)[C@H](O)[C@@H]3O)[C@@H](O)[C@H]2O)C=CC1
- 3-oxo-(8Z,11Z,14Z)-eicosatrienoyl-CoA (MNXM166236; chebi:71481), C41H62N7O18P3S, charge -4, SMILES CCCCC/C=C\C/C=C\C/C=C\CCCCC(=O)CC(=O)SCCNC(=O)CCNC(=O)[C@H](O)C(C)(C)COP(=O)([O-])OP(=O)([O-])OC[C@H]1O[C@@H](N2C=NC3=C2N=CN=C3N)[C@H](O)[C@@H]1OP(=O)([O-])[O-]
- H(+) (MNXM1; mnx:PROTON), H, charge 1, SMILES [H+]
- NAD(+) (MNXM8; chebi:57540), C21H26N7O14P2, charge -1, SMILES NC(=O)C1=CC=C[N+]([C@@H]2O[C@H](COP(=O)([O-])OP(=O)([O-])OC[C@H]3O[C@@H](N4C=NC5=C4N=CN=C5N)[C@H](O)[C@@H]3O)[C@@H](O)[C@H]2O)=C1
- (3R)-hydroxy-(8Z,11Z,14Z)-eicosatrienoyl-CoA (MNXM97392; chebi:76411), C41H64N7O18P3S, charge -4, SMILES CCCCC/C=C\C/C=C\C/C=C\CCCC[C@@H](O)CC(=O)SCCNC(=O)CCNC(=O)[C@H](O)C(C)(C)COP(=O)([O-])OP(=O)([O-])OC[C@H]1O[C@@H](N2C=NC3=C2N=CN=C3N)[C@H](O)[C@@H]1OP(=O)([O-])[O-]
EC numbers: 1.1.1.-

The same reaction in each source database:
- ModelSEED rxn37626 (RXN-12968.c.plantexp.NAD_NADH): NADH + H+ + 3-oxo-dihomo gamma-linolenoyl-CoA = NAD + 3-hydroxy-dihomo gamma-linolenoyl-CoA
